A compound

[Properties]
- Formula: C17H24O2
- Exact mass: 260.1776
- Mol weight: 260.3713

[Classification]
- Lipids > FA  Fatty acyls > FA05 Fatty alcohols

The compound described above: Falcarindiol
KEGG compound C08449

[Cross-references]
- CAS: 55297-87-5
- PubChem: 10642
- ChEBI: 69236
- LIPIDMAPS: LMFA05000658
- KNApSAcK: C00001283 C00041228
- NIKKAJI: J13.068K
